Tyrosine metabolism in Komagataella phaffii GS115
Subsystem of OptFlux repository model iLC915, a genome-scale metabolic model of Komagataella phaffii GS115. It holds 5 reactions and 2 genes.

1. 4-hydroxyphenylacetate,NADH:oxygen oxidoreductase
   NADH_C21H29N7O14P2 + Oxygen_O2 + 4-Hydroxyphenylacetate_C8H8O3 + H+_H => NAD+_C21H28N7O14P2 + H2O_H2O + Homogentisate_C8H8O4  (cytoplasm)

2. Homogentisate:oxygen 1,2-oxidoreductase (decyclizing)
   Oxygen_O2 + Homogentisate_C8H8O4 <=> 4-Maleylacetoacetate_C8H8O6  (cytoplasm)

3. 4-Maleylacetoacetate cis-trans-isomerase
   4-Maleylacetoacetate_C8H8O6 <=> 4-Fumarylacetoacetate_C8H8O6  (cytoplasm)

4. 4-fumarylacetoacetate fumarylhydrolase
   H2O_H2O + 4-Fumarylacetoacetate_C8H8O6 => Acetoacetate_C4H6O3 + Fumarate_C4H4O4  (cytoplasm)
   Genes: PAS_chr1-1_0164

5. 4-Hydroxyphenylpyruvate:oxygen oxidoreductase
   Oxygen_O2 + 3-(4-Hydroxyphenyl)pyruvate_C9H8O4 => CO2_CO2 + Homogentisate_C8H8O4  (cytoplasm)
   Genes: PAS_chr4_0335

Genes: PAS_chr4_0335, PAS_chr1-1_0164